A KEGG ortholog group

## Functional classification
* KEGG Orthology (KO) > Brite Hierarchies > Protein families: signaling and cellular processes > Bacterial toxins
* Bacterial toxins > Type II toxins: Membrane damaging toxins > Pore-forming toxins, Other

Name of this ortholog: hemolysin III
KEGG ortholog K11068
Symbol: hlyIII

## Genes in model organisms
* Escherichia coli K-12 MG1655: yqfA
* Bacillus subtilis subsp. subtilis 168: yplQ
* Mycobacterium tuberculosis H37Rv: Rv1085c
* Pseudomonas aeruginosa PAO1: PA4833

## Cross-references
* COG: COG1272

## References
* Chen YC et al. Characterization and virulence of hemolysin III from Vibrio vulnificus. Curr Microbiol 49:175-9 (2004) doi:10.1007/s00284-004-4288-5
